UMP biosynthesis via de novo pathway in Petasospora fabianii (Yeast) (Hansenula fabianii)

Class: Pyrimidine metabolism

Sub-pathway: UMP from orotate
Step 2 of 2: Orotidine 5'-phosphate decarboxylase, gene URA3, UniProt P79075, EC 4.1.1.23
  orotidine 5'-phosphate + H(+) = UMP + CO2 [RHEA:11596]
